Hypothalamic regulation of energy homeostasis in healthy (blue) and obesity (pink)
Deep Brain Stimulation for Obesity: A Review and Future Directions. Douglas A. Formolo, et al. Front Neurosci. 2019;13:323. PMC6482165, F1

Hypothalamic regulation of energy homeostasis in healthy (blue) and obesity (pink). The neuronal populations in the arcuate nucleus of the hypothalamus, POMC, and AgRP, senses and integrates peripheral adipostatic hormones (insulin and leptin), that circulate in levels proportionate to nutritional status and adipose tissue stores. Under the physiological postprandial state, insulin and leptin bind to respective receptors, both in POMC and AgRP neurons regulating the transcription of neuropeptides. Leptin and insulin signaling pathway stimulates POMC peptide transcription (activation of POMC neurons) and inhibits the transcription of AgRP neuropeptide (leading to AgRP neuronal inhibition). POMC neuronal activation involves the processing of POMC with the formation of α-MSH that is an agonist of MC4R in PVN neurons. PVN activation culminates in satiety (decreased food intake) and stimulation of energy expenditure (A). High-fat diet consumption and obesity induces a whole-body chronic inflammatory state. Proinflammatory cytokines produced during inflammation are responsible for hypothalamic insulin and leptin resistance, and consequently, the neuronal control of energy homeostasis is disrupted inducing an increase in food intake and a decrease in energy homeostasis (B). AgRP, agouti-related protein; Akt, protein kinase B; ARC, arcuate nucleus; FOXO1, forkhead box protein O1; IL-1β, interleukin-1β; IL-6, interleukin-6; JNK, c-Jun N-terminal kinases; LHA, lateral hypothalamus; MC4R, melanocortin 4 receptor; NPY, neuropeptide Y; POMC, proopiomelanocortin; α-MSH, alpha-melanocyte-stimulating hormone; PVN, paraventricular nucleus; STAT3, Signal transducer and activator of transcription 3; TLR4, toll-like receptor 4; TNF-α, tumor necrosis factor-α; VMH, ventromedial hypothalamus.

Candidate Homo sapiens genes, from OCR of the figure and alias matching: ARC, TLR4, MC3R, NPY, AGRP, POMC, STAT3, FOXO1, MC4R
